Nitrate reduction (assimilation) in Edwardsiella ictaluri (strain 93-146)

Class: Nitrogen metabolism

Member: Cytochrome c-552, gene nrfA (NT01EI_3162), UniProt C5BES4, EC 1.7.2.2
  6 Fe(III)-[cytochrome c] + NH4(+) + 2 H2O = 6 Fe(II)-[cytochrome c] + nitrite + 8 H(+) [RHEA:13089]
  Cofactors: Ca(2+), heme c
  Location: Periplasm
  Function: Catalyzes the reduction of nitrite to ammonia, consuming six electrons in the process.
  Evidence for the pathway: by sequence model
